Signaling pathways involved in Alpha-TEA-induced apoptosis in human ovarian cancer cell lines
Downregulation of Epidermal Growth Factor Receptor Expression Contributes to α-TEA's Proapoptotic Effects in Human Ovarian Cancer Cell Lines. Ming-Chieh Shun, et al. J Oncol. 2010;2010:824571. PMC2833311, F6

Schematic of signaling pathways involved in α-TEA-induced apoptosis in human ovarian cancer cell lines. Based on previously reported data [] and data reported here, we propose both blockage of prosurvival and activation of proapoptotic signaling pathways are involved in α-TEA-induced apoptosis of human ovarian cancer cell lines. α-TEA triggers activation of the proapoptotic Fas (CD95) pathway, leading to a caspase-8- and mitochondria/caspase-9-dependent proapoptotic cascade []. Additionally, α-TEA downregulates ErbB1 (in the A2780/CP70R cells) and ErbB2 and ErbB3 in both A2780 and A2780/CP70R cell lines, leading to suppression of PI3K/Akt signaling and expression of the downstream antiapoptotic factors FLIP and survivin, which potentiates the α-TEA-induced proapoptotic cascade via enhancing the activation of caspase-8 and caspase-9/3, respectively, [–].

Text mining of the figure suggests these Homo sapiens genes: ERBB2, ERBB3, FAS, BAX
